MNXR167711: reaction in the MetaNetX namespace

Reaction: 2 Fe(II)-[cytochrome b5] + octadecanoate + O2 = 2 Fe(III)-[cytochrome b5] + (R)-2-hydroxyoctadecanoate + H2O
Not balanced or not checked.

The same reaction in each source database:
- Rhea 39815: octadecanoate + 2 Fe(II)-[cytochrome b5] + O2 + 2 H(+) = (R)-2-hydroxyoctadecanoate + 2 Fe(III)-[cytochrome b5] + H2O
